Matrix metalloproteinase-21 (gene MMP21, UniProt Q8N119, HMDBP07808, locus 10q26.13); also called MMP-21

Organism: Homo sapiens
EC: 3.4.24.-
Location: Secreted (Potential)
General function: Involved in metalloendopeptidase activity
Specific function: May have an important and specific function in tumor progression and embryogenesis. Cleaves alpha-1-antitrypsin
Domains: Hemopexin (PF00045), Peptidase_M10 (PF00413), PG_binding_1 (PF01471)

Associated metabolites
Calcium; Marimastat (PMID 10852638, 10669951)

Gene Ontology
Component: extracellular matrix; extracellular region part
Function: cation binding; metalloendopeptidase activity; endopeptidase activity; metallopeptidase activity; peptidase activity, acting on l-amino acid peptides; peptidase activity; calcium ion binding; zinc ion binding; transition metal ion binding; hydrolase activity; catalytic activity; binding; metal ion binding; ion binding
Process: macromolecule metabolic process; metabolic process; protein metabolic process; proteolysis

References
PMID 15164054, PMID 12490321, PMID 12617721